MNXR198642: reaction in the MetaNetX namespace

Reaction: 2 oxidized [2Fe-2S]-[ferredoxin] + albaflavenone + 2 H2O = 2 reduced [2Fe-2S]-[ferredoxin] + (5S)-albaflavenol + O2
Not balanced or not checked.
Compounds:
- oxidized [2Fe-2S]-[ferredoxin] (MNXM1089881; rheaG:10000)
- albaflavenone (MNXM732082; chebi:51460), C15H22O, charge 0, SMILES CC1=C2C(=O)C[C@H](C)[C@]23CC[C@@H](C3)C1(C)C
- H2O (WATER; mnx:WATER), H2O, charge 0, SMILES [H]O[H]
- reduced [2Fe-2S]-[ferredoxin] (MNXM1089882; rheaG:10001)
- (5S)-albaflavenol (MNXM733102; chebi:51480), C15H24O, charge 0, SMILES CC1=C2[C@@H](O)C[C@H](C)[C@]23CC[C@@H](C3)C1(C)C
- O2 (MNXM735438; chebi:15379), O2, charge 0, SMILES O=O

The same reaction in each source database:
- Rhea 25980: (5S)-albaflavenol + 2 reduced [2Fe-2S]-[ferredoxin] + O2 + 2 H(+) = albaflavenone + 2 oxidized [2Fe-2S]-[ferredoxin] + 2 H2O
